ganglioside GD1b (cpd41149) in ModelSEED biochemistry

formula C52H82N4O39R2, charge -2; SMILES *C(=O)N[C@@H](CO[C@@H]1O[C@H](CO)[C@@H](O[C@@H]2O[C@H](CO)[C@H](O[C@@H]3O[C@H](CO)[C@H](O)[C@H](O[C@@H]4O[C@H](CO)[C@H](O)[C@H](O)[C@H]4O)[C@H]3NC(C)=O)[C@H](O[C@]3(C(=O)[O-])C[C@H](O)[C@@H](NC(C)=O)[C@H]([C@H](O)[C@@H](CO)O[C@]4(C(=O)[O-])C[C@H](O)[C@@H](NC(C)=O)[C@H]([C@H](O)[C@H](O)CO)O4)O3)[C@H]2O)[C@H](O)[C@H]1O)[C@@H](*)O

Synonyms: beta-D-Gal-(1->3)-beta-D-GalNAc-(1->4)-[alpha-Neu5Ac-(2->8)-alpha-Neu5Ac-(2->3)]-beta-D-Gal-(1->4)-beta-D-Glc-(1<->1')-Cer(2-); ganglioside GD1b(2-)

ChEBI 82939

Formed in:
- H2O + ganglioside GT1b <=> Neu5Ac + ganglioside GD1b (rxn52518)
- UDP-D-galactopyranose + ganglioside GD2 <=> UDP + H+ + ganglioside GD1b (rxn52584)
Consumed in:
- H2O + ganglioside GD1b <=> Neu5Ac + ganglioside GM1 (rxn52524)
- CMP-N-acetylneuraminate + ganglioside GD1b <=> CMP + H+ + ganglioside GT1b (rxn52581)
- GDP-beta-L-fucose + ganglioside GD1b <=> GDP + H+ + ganglioside Fuc-GD1b (rxn52598)
- CMP-N-acetylneuraminate + ganglioside GD1b <=> CMP + H+ + ganglioside GT1balpha (rxn54333)